Caption: IGF2BP2 is highly activated in fibrotic livers of mice. Mechanistically, IGF2BP2 enhances the stability of the m6A-modified transcript ALDOA in the glycolytic metabolic pathway, which is crucial for HSCs activation. In addition, lactate produced by activated HSCs via the glycolytic pathway serves as a substrate for lactylation, which plays an essential role in the activation of HSCs. Created with BioRender.com
Paper: The m6A reader IGF2BP2 regulates glycolytic metabolism and mediates histone lactylation to enhance hepatic stellate cell activation and liver fibrosis. Yongqiang Zhou, et al. Cell Death Dis. 2024 Mar;15(3). PMC10914723, F8
Pathway figure: Mechanism of IGF2BP2 and histone lactylation in liver fibrosis
